Pyruvate metabolism in an unnamed organism
Subsystem of hp26695 (BioModels MODEL2404260001), a genome-scale metabolic model of an unnamed organism. It holds 9 reactions and 13 genes.
The model assigns no subsystems; reactions are grouped by the KEGG pathway of their KEGG reaction, so a group may be only a fragment of its pathway.

- 2 Acetyl-CoA <=> Acetoacetyl-CoA + CoA in the cytosol. Acetyl-CoA C-acetyltransferase (EC 2.3.1.9), encoded by HP0690.
- Bicarbonate + Acetyl-CoA + ATP C10H12N5O13P3 => Malonyl CoA + ADP C10H12N5O10P2 + H+ + Phosphate in the cytosol. Acetyl-CoA carboxylase (EC 6.4.1.2), encoded by accA and accD and HP0371 and HP0370.
- Acetate + ATP C10H12N5O13P3 <=> Acetyl phosphate + ADP C10H12N5O10P2 in the cytosol. Acetate kinase (EC 2.7.2.1, 2.7.2.15), encoded by HP0903.
- Acetyl-CoA + Phosphate <=> Acetyl phosphate + CoA in the cytosol. Phosphotransacetylase (EC 2.3.1.8), encoded by HP0905.
- Fumarate + H2O <=> L-Malate in the cytosol. Fumarase (EC 4.2.1.2), encoded by fumC.
- Acetyl-CoA + Glyoxylate + H2O => CoA + H+ + L-Malate in the cytosol. Malate synthase (EC 2.3.3.9, 4.1.3.2), no gene assigned.
- H2O + L-Lactaldehyde + NAD+ => 2 H+ + L-Lactate + NADH in the cytosol. Lactaldehyde dehydrogenase (EC 1.2.1.-, 1.2.1.21, 1.2.1.22), encoded by HP1104.
- L-Lactate + NAD+ <=> H+ + NADH + Pyruvate in the cytosol. L-lactate dehydrogenase (EC 1.1.1.27), encoded by HP0137 and HP0138 and HP0139.
- ATP C10H12N5O13P3 + H2O + Pyruvate => AMP + 3 H+ + Phosphoenolpyruvate + Phosphate in the cytosol. Phosphoenolpyruvate synthase (EC 2.7.9.2), encoded by ppsA.

Genes: HP0690, accA, accD, HP0371, HP0370, HP0903, fumC, ppsA, HP0905, HP1104, HP0137, HP0138, HP0139